Cells and molecules involved in local acute inflammatory response
Homo sapiens pathway, WikiPathways WP4493
Classified as: monocyte; lymphocyte; mast cell; inflammatory response pathway; neutrophil; macrophage

Cells and Molecules involved in local acute inflammatory response.
Pathway based on Biocarta pathway (M3952)
https://cgap.nci.nih.gov/Pathways/BioCarta/h_LairPathway

Tissue damage induces the release of inflammatory signaling molecules. Additionally, bacterial infection stimulates an immune response. Bacterial infection can activate macrophages and induce the release of pro-inflammatory cytokines such as TNF, IL-6 and IL-1. Both tissue damage and bacterial infection can induce complement activation, either via the alternative or classical pathway. Leukocytes can be attracted via pro-inflammatory cytokines and chemokines released by mast cells and activated macrophages. Leukocytes can also induce complement activation.  The combined response can result in a more permeable endothelium of blood vessels, induce swelling and activate immune cells.

Interactions (the order is not curated; it follows the arrows of the diagram):
1. Tissue damage leads to [Complement activation]
2. Tissue damage leads to Endothelial damage
3. [Complement activation] leads to cell
4. cell leads to Prostaglandins
5. cell leads to Histamine
6. Histamine leads to cell
7. Endothelial damage leads to Plasmin
8. Endothelial damage leads to Fibrin Fribinopeptides
9. Endothelial damage leads to KNG1
10. Plasmin leads to Fibrin Fribinopeptides
11. Fibrin Fribinopeptides leads to cell
12. Alternative or Classical pathway leads to C3:C5:C6:C7 complex
13. cell leads to Chemokines
14. cell leads to IL6
15. Leukotrienes leads to cell
16. TNF leads to cell
17. cell leads to IL8 (CXCL8)
18. IL8 (CXCL8) leads to cell
19. cell leads to Chemotaxis
20. Chemotaxis leads to C3:C5:C6:C7 complex
21. Chemotaxis leads to Chemokines
22. cell leads to cell

Also drawn, without a connecting line: C3; C5; IL1A; VCAM1; ICAM1; SELP; ITGA4; ITGAL; SELPLG; ITGB1; ITGB2

Genes and proteins (17): C3, C5, C6, C7, IL1A, KNG1, IL6, CXCL8, TNF, SELPLG, SELP, ICAM1, ITGAL, ITGB2, VCAM1, ITGB1, ITGA4

Linked pathways: Complement activation
Diagram labels: Bacteria; Activated macrophage; Mast cell; Monocyte; Lymphocyte; Neutrophil; BLOOD
References:
- Sherwood ER et al. (2004) Mechanisms of the inflammatory response. Best Pract Res Clin Anaesthesiol. PMID 15212335
- Blüml S et al. (2014) Mechanisms of tissue damage in arthritis. Semin Immunopathol. PMID 25212687
- Noris M et al. (2013) Overview of complement activation and regulation. Semin Nephrol. PMID 24161035